Purine Catabolism in Homo sapiens
Subsystem of iAB_RBC_283, a genome-scale metabolic model of Homo sapiens. It holds 4 reactions and 3 genes.

1. Adenosine deaminase, EC 3.5.4.4
   Adenosine + H2O + H+ → Inosine + Ammonium  (cytosol)
   Genes: ADA [Ada_AT1]

2. Purine-nucleoside phosphorylase (Inosine), EC 2.4.2.15, 2.4.2.1
   Inosine + Phosphate ⇌ Hypoxanthine + Alpha-D-Ribose 1-phosphate  (cytosol)
   Genes: ZNF384 [Np_AT1]

3. Purine-nucleoside phosphorylase (Guanosine), EC 2.4.2.15, 2.4.2.1
   Guanosine + Phosphate ⇌ Guanine + Alpha-D-Ribose 1-phosphate  (cytosol)
   Genes: ZNF384 [Np_AT1]

4. 5'-nucleotidase (IMP), EC 3.1.3.5, 3.1.3.99
   H2O + IMP → Inosine + Phosphate  (cytosol)
   Genes: NT5C2 [Nt5C2_AT1]

Genes: ADA, NT5C2, ZNF384